Pathway figure: Transcriptomic analysis of heteromorphic stamens in Cassia biscapsularis L.
Paper: Transcriptomic analysis of heteromorphic stamens in Cassia biscapsularis L. Zhonglai Luo, et al. Sci Rep. 2016;6:31600. PMC4985808, F7
Possible Homo sapiens genes, matched automatically to the figure's text: TH, CBS, CBL

Caption: (A) Jasmonate signaling. Heat map shows the expression pattern of key transcripts encoding MYC2 in different types of stamens (log2-transformed RPKM). (B) Auxin signaling. Heat map shows the expression pattern of key transcripts encoding ARF (Auxin Response Factors) in different types of stamens (log2-transformed RPKM).
